Type: synthetic organic, approved drug

Targets:
- Peroxisome proliferator-activated receptor-γ [PPARG] (agonist, full agonist, selective; pIC50 6.3; human; PMID 9836620, 9454824)
- Peroxisome proliferator-activated receptor-γ [PPARG] (agonist, full agonist, selective; pKi 5.8; human; PMID 8828476)
- TRPM3 [TRPM3] (channel blocker, non-selective; human)

Ligand: troglitazone